methylthioadenosine nucleosidase
EC 3.2.2.16
Class: Hydrolases > Glycosylases > Hydrolysing N-glycosyl compounds
Systematic name: S-methyl-5'-thioadenosine adeninehyrolase
Also called: 5'-methylthioadenosine nucleosidase; MTA nucleosidase; MeSAdo nucleosidase; methylthioadenosine methylthioribohydrolase; MTN1 (gene name)

## Reaction
  S-methyl-5'-thioadenosine + H2O = 5-(methylsulfanyl)-D-ribose + adenine

## Reactions in KEGG
  5'-Methylthioadenosine + H2O <=> Adenine + 5-Methylthio-D-ribose (R01401)

## Substrates
  S-methyl-5'-thioadenosine; H2O

## Products
  5-(methylsulfanyl)-D-ribose; adenine

## Pathways
  Cysteine and methionine metabolism (map00270)
  Metabolic pathways (map01100)

## Comment
  Unlike EC 3.2.2.9, adenosylhomocysteine nucleosidase, this plant enzyme has little or no activity with S-adenosyl-L-homocysteine.

## Orthologs
  5'-methylthioadenosine nucleosidase (MTN, K01244): Arabidopsis AT4G34840, MTN1

## History
  EC 3.2.2.16 created 1983, modified 2004

## References
  Guranowski AB et al. 5'-Methylthioadenosine nucleosidase. Purification and characterization of the enzyme from Lupinus luteus seeds. Eur J Biochem 114:293-9 (1981) PMID:6783408
  Rzewuski G et al. OsMTN encodes a 5'-methylthioadenosine nucleosidase that is up-regulated during submergence-induced ethylene synthesis in rice (Oryza sativa L.). J Exp Bot 58:1505-14 (2007) PMID:17339651
  Siu KK et al. Molecular determinants of substrate specificity in plant 5'-methylthioadenosine nucleosidases. J Mol Biol 378:112-28 (2008) PMID:18342331
  Park EY et al. Biochemical and structural characterization of 5'-methylthioadenosine nucleosidases from Arabidopsis thaliana. Biochem Biophys Res Commun 381:619-24 (2009) PMID:19249293
